MNXR199636: rRNA small subunit aminocarboxypropyltransferase

Reaction: S-methyl-5'-thioadenosine + an N1-methyl-N3-aminocarboxypropyl-pseudouridine in rRNA + H(+) = S-adenosyl-L-methionine + an N1-methyl-pseudouridine in rRNA
Mass and charge balanced.
Compounds:
- S-methyl-5'-thioadenosine (MNXM1101977; chebi:17509), C11H15N5O3S, charge 0, SMILES CSC[C@H]1O[C@@H](N2C=NC3=C2N=CN=C3N)[C@H](O)[C@@H]1O
- an N1-methyl-N3-aminocarboxypropyl-pseudouridine in rRNA (MNXM1563015; metacycM:N1-Methyl-N3-aminocarboxypropyl-pseudoU-rRNAs), C14H19N3O14P2*2, charge -2, SMILES [*]OP(=O)([O-])OC[C@H]1O[C@@H](C2=CN(C)C(=O)N(CC[C@H]([NH3+])C(=O)[O-])C2=O)[C@H](O)[C@@H]1OP(=O)([O-])O[*]
- H(+) (MNXM1; mnx:PROTON), H, charge 1, SMILES [H+]
- S-adenosyl-L-methionine (MNXM1363767; chebi:59789), C15H23N6O5S, charge 1, SMILES C[S+](CC[C@H]([NH3+])C(=O)[O-])C[C@H]1O[C@@H](N2C=NC3=C2N=CN=C3N)[C@H](O)[C@@H]1O
- an N1-methyl-pseudouridine in rRNA (MNXM1563016; metacycM:N1-methylpseudouridine-in-rRNA), C10H12N2O12P2*2, charge -2, SMILES [*]OP(=O)([O-])OC[C@H]1O[C@@H](C2=CN(C)C(=O)NC2=O)[C@H](O)[C@@H]1OP(=O)([O-])O[*]
EC numbers: 2.5.1.157 (rRNA small subunit aminocarboxypropyltransferase)

The same reaction in each source database:
- MetaCyc RXN-22908: S-adenosyl-L-methionine + an N1-methyl-pseudouridine in rRNA => S-methyl-5'-thioadenosine + an N1-methyl-N3-aminocarboxypropyl-pseudouridine in rRNA + H+
